hjd_GRK6A
GO-CAM causal activity model. Organism: Mus musculus.
Gene products: Grk6

Activities:
1. protein kinase activity, enabled by Grk6 [PMID 10446210]
   part of: protein phosphorylation [PMID 10446210]